Pathway figure: Intracellular signaling resulting from activation of nAChRs, glutamate ionotropic receptors, and GABAA receptors
Paper: Mammalian Nicotinic Acetylcholine Receptors: From Structure to Function. Edson X. Albuquerque, et al. Physiol Rev. ;89(1):73-120. PMC2713585, FIG. 6
Candidate Homo sapiens genes, from OCR of the figure and alias matching: MAPK11, CREB3L4, MAPK1, GRIN1, CREB5, MAPK8, CREB3, ATF2, MAPK3, CREB3L2, MAPK12, GRIN2C, MAPK14, GRIN2D, GRIN2B, CREB1, ATF1, CREB3L3, CREB3L1, MAPK10, MAPK13, CREM, MAPK9, GRIN3B, FGFR3, GRIN2A, GRIN3A

Caption: Schematic representation of intracellular signaling resulting from activation of nAChRs, glutamate ionotropic receptors, and GABAA receptors. In the CA1 field of the hippocampus, a single interneuron can express somatodendritic α7 and α4β2 nAChRs and receive α3β4/β2 nAChR-regulated glutamatergic inputs. Thus there is the potential that intracellular signaling is regulated by the cross-talk of the various transmitter systems. During a low degree of activation of α7 nAChRs and α3β4β2 nAChRs, for instance, Ca2+ may enter the cells through nAChRs or NMDA receptors and favor phosphorylation of the transcription factor CREB, which in turn modifies gene expression (). If there is intense stimulation of all three nAChRs, the resulting depolarization can trigger activation of VGCC, which in turn would activate the calcineurin pathway and prevent CREB activation. A concurrent activation of preterminal α4β2 nAChRs would hyperpolarize the neuron via GABAergic inhibition and prevent activation of the VGCC. Such a sequential interplay between nicotinic and GABAergic signaling has been shown to guide neuronal development in the hippocampus and other regions ().
